Pathway figure: Molecular mechanisms of diabetic kidney disease
Paper: Molecular mechanisms of diabetic kidney disease. Kimberly Reidy, et al. J Clin Invest. 2014 Jun 2;124(6):2333-2340. PMC4089448, F2

Caption: Animal and cell culture experiments indicate that increased intracellular glucose metabolism by the polyol and hexosamine pathways occurs in complication-prone cell types in diabetes. There is also excessive activation of the PKC pathway and non-enzymatic glucose oxidation to advanced glycation end products (AGE). Mitochondrial oxidative phosphorylation and ROS release production are increased. Changes in intermediate metabolism can have a sustained effect on gene expression by reprogramming the epigenome. Data from the cancer metabolism field indicates that products of intermediate metabolism serve as substrates for different chromatin modifier enzymes, including histone acetyltransferases (HAT), sirtuins, and histone and DNA methyltransferases. Excessive activation of the chromatin-modifying enzyme PARP1 has also been described in DKD. Ac-CoA, acetyl coenzyme A; F-6-P, fructose 6-phosphate; G-3-P, glucose 3-phosphate; OGT, O-GlcNAc transferase; TCA, tricarboxylic acid.
